PRKCZ (protein kinase C zeta)
Bos taurus, PhosphoSitePlus kinase-substrate dataset

Notation: residue and position, then seven residues on each side, with modifiable residues in lower case

Substrates (3):
- TNNI3 (troponin I3, cardiac type): S44 AKKKSKIsAsRKLQL (in vitro, human kinase); S46 KKSKIsAsRKLQLKT (in vitro, human kinase)
- NOS3 (nitric oxide synthase 3): T497 AGITRKktFKEVANA (in vivo, human kinase)
- PFKFB2 (6-phosphofructo-2-kinase/fructose-2,6-biphosphatase 2): T476 TPLSSSNtIRRPRNY (in vitro, human kinase)
